MNXR123724: reaction in the MetaNetX namespace

Reaction: a reduced flavin + androst-4-ene-3,17-dione + O2 = an oxidized flavin + 19-hydroxyandrost-4-ene-3,17-dione + H2O
Not balanced or not checked.
Compounds:
- a reduced flavin (MNXM728238; chebi:62787), C12H11N4O2*, charge 0, SMILES [*]N1C2=CC(C)=C(C)C=C2NC2=C1NC(=O)NC2=O
- androst-4-ene-3,17-dione (MNXM730402; chebi:16422), C19H26O2, charge 0, SMILES C[C@]12CCC(=O)C=C1CC[C@@H]1[C@@H]2CC[C@]2(C)C(=O)CC[C@@H]12
- O2 (MNXM735438; chebi:15379), O2, charge 0, SMILES O=O
- an oxidized flavin (MNXM729100; chebi:60531), C12H8N4O2*, charge -1, SMILES [*]N1C2=CC(C)=C(C)C=C2N=C2C(=O)[N-]C(=O)N=C21
- 19-hydroxyandrost-4-ene-3,17-dione (MNXM90384; chebi:27576), C19H26O3, charge 0, SMILES C[C@]12CC[C@H]3[C@@H](CCC4=CC(=O)CC[C@@]43CO)[C@@H]1CCC2=O
- H2O (WATER; mnx:WATER), H2O, charge 0, SMILES [H]O[H]

The same reaction in each source database:
- MetaCyc RXN66-344: androstenedione + a reduced [NADPH-hemoprotein reductase] + dioxygen => 19-hydroxyandrostenedione + an oxidized [NADPH-hemoprotein reductase] + H2O
